# The Vitamin D3 Receptor (VDR) Family (TC 9.B.208)

Transporter Classification Database family. Class 9: Incompletely Characterized Transport Systems; subclass 9.B: Putative transport proteins.

The steroid hormone, vitamin D3, regulates gene transcription via at least two receptors and initiates putative rapid response systems at the plasma membrane. The vitamin D receptor (VDR) binds vitamin D3 and a second receptor, importin-4, imports the VDR-vitamin D3 complex into the nucleus via nuclear pores. Morrill et al. 2016 presented evidence that the Homo sapiens VDR homodimer contains two transmembrane (TM) helices ((327)E - D(342)), two TM 'half-helix' ((264)K N(276)), one or more large channels, and 16 cholesterol binding (CRAC/CARC) domains. The importin-4 monomer exhibits 3 pore- lining regions ((226)E - L(251); (768)V - G(783); (876)S - A(891)) and 16 CRAC/CARC domains. The MEMSAT algorithm indicated that VDR and importin-4 may not be restricted to cytoplasm and nucleus. The VDR homodimer TM helix-topology predicts insertion into the plasma membrane, with two 84 residue C-terminal regions being extracellular. Similarly, MEMSAT predicts importin-4 insertion into the plasma membrane with 226 residue extracellular N-terminal regions and 96 residue C-terminal extracellular loops; with the pore-lining regions contributing gated Ca2+ channels. The PoreWalker algorithm indicates that, of the 427 residues in each VDR monomer, 91 line the largest channel, including two vitamin D3 binding sites and residues from both the TM helix and 'half-helix'. Cholesterol-binding domains also extend into the channel within the ligand binding region. Programmed changes in bound cholesterol may regulate both membrane Ca2+ response systems and vitamin D3 uptake as well as receptor internalization by the endomembrane system culminating in uptake of the vitamin D3-VDR-importin-4 complex into the nucleus (Morrill et al. 2016).